Transport reactions in Philaenus spumarius
Subsystem of Ankrah2018 - The cost of metabolic interactions in symbioses between insects and bacteria with reduced genomes spittlebug symbiosis (BioModels MODEL1806250003), a genome-scale metabolic model of Philaenus spumarius. It holds 160 reactions.

reaction | equation | compartment | EC | gene rule | PMID
ATP synthase (four protons for one ATP) | ADP [sulcia] + Phosphate [sulcia] + 4 H+ [philaenus] <-> 3 H+ [sulcia] + H2O [sulcia] + ATP [sulcia] | several | - | - | -
cytochrome c oxidase cbb3 (complex IV) | 8 H+ [sulcia] + 4 Ferrocytochrome c [sulcia] + O2 [sulcia] -> 2 H2O [sulcia] + 4 H+ [philaenus] + 4 Ferricytochrome c [sulcia] | several | - | - | -
oxygen transport via diffusion | O2 [philaenus] <-> O2 [sulcia] | several | - | - | -
ammonia transport via diffusion | Ammonium [philaenus] <-> Ammonium [sulcia] | several | - | - | -
H2O transport via diffusion | H2O [sulcia] <-> H2O [philaenus] | several | - | - | -
CO2 transport via diffusion | CO2 [sulcia] <-> CO2 [philaenus] | several | - | - | -
iron (II) transport via diffusion | Fe2+ [sulcia] <-> Fe2+ [philaenus] | several | - | - | -
iron (II) transport via diffusion | Fe2+ [sodalis] <-> Fe2+ [philaenus] | several | - | - | -
iron (II) transport via diffusion | Fe2+ [extracellular] <-> Fe2+ [philaenus] | several | - | - | -
phosphate transport via diffusion | Phosphate [sulcia] <-> Phosphate [philaenus] | several | - | - | -
Import L-Alanine | L-Alanine [philaenus] -> L-Alanine [sulcia] | several | - | - | -
Import L-Asparagine | L-Asparagine [philaenus] -> L-Asparagine [sulcia] | several | - | - | -
Import L-Aspartate | L-Aspartate [philaenus] -> L-Aspartate [sulcia] | several | - | - | -
Import L-Cysteine | L-Cysteine [philaenus] -> L-Cysteine [sulcia] | several | - | - | -
Import L-Glutamte | L-Glutamate [philaenus] -> L-Glutamate [sulcia] | several | - | - | -
Import L-Glutamine | L-Glutamine [philaenus] -> L-Glutamine [sulcia] | several | - | - | -
Import Glycine | Glycine [philaenus] -> Glycine [sulcia] | several | - | - | -
Import L-Proline | L-Proline [philaenus] -> L-Proline [sulcia] | several | - | - | -
Import L-Serine | L-Serine [philaenus] -> L-Serine [sulcia] | several | - | - | -
Import L-Tyrosine | L-Tyrosine [philaenus] -> L-Tyrosine [sulcia] | several | - | - | -
Import S-Adenosyl-L-methionine | S-Adenosyl-L-methionine [philaenus] -> S-Adenosyl-L-methionine [sulcia] | several | - | - | -
Import 2-Oxobutanoate | 2-Oxobutanoate [philaenus] -> 2-Oxobutanoate [sulcia] | several | - | - | -
Import dATP | dATP [philaenus] -> dATP [sulcia] | several | - | - | -
Import dCTP | dCTP [philaenus] -> dCTP [sulcia] | several | - | - | -
Import dGTP | dGTP [philaenus] -> dGTP [sulcia] | several | - | - | -
Import dTTP | dTTP [philaenus] -> dTTP [sulcia] | several | - | - | -
Import CTP | CTP [philaenus] -> CTP [sulcia] | several | - | - | -
Import GTP | GTP [philaenus] -> GTP [sulcia] | several | - | - | -
Import UTP | UTP [philaenus] -> UTP [sulcia] | several | - | - | -
Import ADP | ADP [philaenus] -> ADP [sulcia] | several | - | - | -
Import Fructose 6-phosphate | D-Fructose 6-phosphate [philaenus] -> D-Fructose 6-phosphate [sulcia] | several | - | - | -
Import Oxaloacetate | Oxaloacetate [philaenus] -> Oxaloacetate [sulcia] | several | - | - | -
Import Phosphoenolpyruvate | Phosphoenolpyruvate [philaenus] -> Phosphoenolpyruvate [sulcia] | several | - | - | -
Import L-Malate | L-Malate [philaenus] -> L-Malate [sulcia] | several | - | - | -
Import Bicarbonate | Bicarbonate [philaenus] -> Bicarbonate [sulcia] | several | - | - | -
Import Octanoyl-ACP | Octanoyl-ACP (n-C8:0ACP) [philaenus] -> Octanoyl-ACP (n-C8:0ACP) [sulcia] | several | - | - | -
Import Flavin adenine dinucleotide reduced | FADH2 [philaenus] -> FADH2 [sulcia] | several | - | - | -
Import Nicotinamide adenine dinucleotide | NAD+ [philaenus] -> NAD+ [sulcia] | several | - | - | -
Import Nicotinamide adenine dinucleotide phosphate | NADP+ [philaenus] -> NADP+ [sulcia] | several | - | - | -
Import Coenzyme A | CoA [philaenus] -> CoA [sulcia] | several | - | - | -
Export L-Arginine | L-Arginine [sulcia] -> L-Arginine [philaenus] | several | - | - | -
Export L-Arginine | L-Arginine [philaenus] -> L-Arginine [extracellular] | several | - | - | -
Export L-Isoleucine | L-Isoleucine [sulcia] -> L-Isoleucine [philaenus] | several | - | - | -
Import L-Isoleucine | L-Isoleucine [philaenus] -> L-Isoleucine [sodalis] | several | - | - | -
Export L-Isoleucine | L-Isoleucine [philaenus] -> L-Isoleucine [extracellular] | several | - | - | -
Export L-Leucine | L-Leucine [sulcia] -> L-Leucine [philaenus] | several | - | - | -
Import L-Leucine | L-Leucine [philaenus] -> L-Leucine [sodalis] | several | - | - | -
Export L-Leucine | L-Leucine [philaenus] -> L-Leucine [extracellular] | several | - | - | -
Export L-Lysine | L-Lysine [sulcia] -> L-Lysine [philaenus] | several | - | - | -
Export L-Lysine | L-Lysine [philaenus] -> L-Lysine [extracellular] | several | - | - | -
Export L-Phenylalanine | L-Phenylalanine [sulcia] -> L-Phenylalanine [philaenus] | several | - | - | -
Import L-Phenylalanine | L-Phenylalanine [philaenus] -> L-Phenylalanine [sodalis] | several | - | - | -
Export L-Phenylalanine | L-Phenylalanine [philaenus] -> L-Phenylalanine [extracellular] | several | - | - | -
Export L-Threonine | L-Threonine [sulcia] -> L-Threonine [philaenus] | several | - | - | -
Export L-Threonine | L-Threonine [philaenus] -> L-Threonine [extracellular] | several | - | - | -
Export L-Valine | L-Valine [sulcia] -> L-Valine [philaenus] | several | - | - | -
Import L-Valine | L-Valine [philaenus] -> L-Valine [sodalis] | several | - | - | -
Export L-Valine | L-Valine [philaenus] -> L-Valine [extracellular] | several | - | - | -
Export 5-Phospho-alpha-D-ribose 1-diphosphate | 5-Phospho-alpha-D-ribose 1-diphosphate [sulcia] -> 5-Phospho-alpha-D-ribose 1-diphosphate [philaenus] | several | - | - | -
Export Succinate | Succinate [sulcia] -> Succinate [philaenus] | several | - | - | -
Export D-Xylulose 5-phosphate | D-Xylulose 5-phosphate [sulcia] -> D-Xylulose 5-phosphate [philaenus] | several | - | - | -
Export Fumarate | Fumarate [sulcia] -> Fumarate [philaenus] | several | - | - | -
Export 3-Phospho-D-glyceroyl phosphate | 3-Phospho-D-glyceroyl phosphate [sulcia] -> 3-Phospho-D-glyceroyl phosphate [philaenus] | several | - | - | -
Export Dihydroxyacetone phosphate | Dihydroxyacetone phosphate [sulcia] -> Dihydroxyacetone phosphate [philaenus] | several | - | - | -
Export Acetate | Acetate [sulcia] -> Acetate [philaenus] | several | - | - | -
Export Acetate | Acetate [philaenus] -> Acetate [extracellular] | several | - | - | -
Export (R)-Pantoate | (R)-Pantoate [sulcia] -> (R)-Pantoate [philaenus] | several | - | - | -
Import (R)-Pantoate | (R)-Pantoate [philaenus] -> (R)-Pantoate [sodalis] | several | - | - | -
Export FAD | FAD [sulcia] -> FAD [philaenus] | several | - | - | -
Export AMP | AMP [sulcia] -> AMP [philaenus] | several | - | - | -
Export 5'-Deoxyadenosine | 5-Deoxyadenosine [sulcia] -> 5-Deoxyadenosine [philaenus] | several | - | - | -
Export  5'-Deoxyadenosine | 5-Deoxyadenosine [philaenus] -> 5-Deoxyadenosine [extracellular] | several | - | - | -
Export PPI | Diphosphate [sulcia] -> Diphosphate [philaenus] | several | - | - | -
ATP synthase (four protons for one ATP) (periplasm) | 4 H+ [philaenus] + ADP [sodalis] + Phosphate [sodalis] <-> H2O [sodalis] + 3 H+ [sodalis] + ATP [sodalis] | several | - | - | -
cytochrome oxidase bo3 (ubiquinol-8: 4 protons) (periplasm) | 4 H+ [sodalis] + 0.5 O2 [sodalis] + Ubiquinol-8 [sodalis] -> 4 H+ [philaenus] + H2O [sodalis] + Ubiquinone-8 [sodalis] | several | - | - | -
NADH dehydrogenase (ubiquinone-8 & 3 protons) (periplasm) | 4 H+ [sodalis] + NADH [sodalis] + Ubiquinone-8 [sodalis] -> 3 H+ [philaenus] + NAD+ [sodalis] + Ubiquinol-8 [sodalis] | several | - | - | -
transport (cytoplasm to periplasm) | undecaprenyl phosphate-4-amino-4-deoxy-L-arabinose [sodalis] -> undecaprenyl phosphate-4-amino-4-deoxy-L-arabinose [philaenus] | several | - | - | -
cold lipid A transport via ABC system (periplasm to extracellular) | H2O [sodalis] + ATP [sodalis] + cold adapted KDO(2)-lipid (A) [sodalis] -> H+ [sodalis] + ADP [sodalis] + Phosphate [sodalis] + cold adapted KDO(2)-lipid (A) [philaenus] | several | - | - | -
arabinose modified core oligosaccharide lipid A transport via ABC system (periplasm to extracellular) | H2O [sodalis] + ATP [sodalis] + 4-Amino-4-deoxy-L-arabinose modified core oligosaccharide lipid A [sodalis] -> H+ [sodalis] + ADP [sodalis] + Phosphate [sodalis] + 4-Amino-4-deoxy-L-arabinose modified core oligosaccharide lipid A [philaenus] | several | - | - | -
core oligosaccharide lipid A diphosphate transport via ABC system (periplasm to extracellular) | H2O [sodalis] + ATP [sodalis] + core oligosaccharide lipid A diphosphate [sodalis] -> H+ [sodalis] + ADP [sodalis] + Phosphate [sodalis] + core oligosaccharide lipid A diphosphate [philaenus] | several | - | - | -
core oligosaccharide lipid A transport via ABC system (periplasm to extracellular) | H2O [sodalis] + ATP [sodalis] + core oligosaccharide lipid A [sodalis] -> H+ [sodalis] + ADP [sodalis] + Phosphate [sodalis] + core oligosaccharide lipid A [philaenus] | several | - | - | -
enterobacterial common antigen (x4) core oligosaccharide lipid A transport via ABC system (periplasm to extracellular) | H2O [sodalis] + ATP [sodalis] + (enterobacterial common antigen)x4 core oligosaccharide lipid A [sodalis] -> H+ [sodalis] + ADP [sodalis] + Phosphate [sodalis] + (enterobacterial common antigen)x4 core oligosaccharide lipid A [philaenus] | several | - | - | -
phosphoethanolamine lipid A transport via ABC system (periplasm to extracellular) | H2O [sodalis] + ATP [sodalis] + phosphoethanolamine KDO(2)-lipid (A) [sodalis] -> H+ [sodalis] + ADP [sodalis] + Phosphate [sodalis] + phosphoethanolamine KDO(2)-lipid (A) [philaenus] | several | - | - | -
KDO(2)-lipid IV A transport via ABC system (periplasm to extracellular) | H2O [sodalis] + ATP [sodalis] + KDO(2)-lipid IV(A) [sodalis] -> H+ [sodalis] + ADP [sodalis] + Phosphate [sodalis] + KDO(2)-lipid IV(A) [philaenus] | several | - | - | -
lipid A transport via ABC system (periplasm to extracellular) | H2O [sodalis] + ATP [sodalis] + KDO(2)-lipid (A) [sodalis] -> H+ [sodalis] + ADP [sodalis] + Phosphate [sodalis] + KDO(2)-lipid (A) [philaenus] | several | - | - | -
O16 antigen (x4) core oligosaccharide lipid A transport via ABC system (periplasm to extracellular) | H2O [sodalis] + ATP [sodalis] + (O16 antigen)x4 core oligosaccharide lipid A [sodalis] -> H+ [sodalis] + ADP [sodalis] + Phosphate [sodalis] + (O16 antigen)x4 core oligosaccharide lipid A [philaenus] | several | - | - | -
H2O transport via diffusion | H2O [philaenus] <-> H2O [sodalis] | several | - | - | -
CO2 transport via diffusion | CO2 [sodalis] <-> CO2 [philaenus] | several | - | - | -
oxygen transport via diffusion | O2 [philaenus] <-> O2 [sodalis] | several | - | - | -
phosphate transport via diffusion | Phosphate [philaenus] <-> Phosphate [sodalis] | several | - | - | -
ammonia transport via diffusion | Ammonium [sodalis] <-> Ammonium [philaenus] | several | - | - | -
Import L-Glutamine | L-Glutamine [philaenus] -> L-Glutamine [sodalis] | several | - | - | -
Import L-Tyrosine | L-Tyrosine [philaenus] -> L-Tyrosine [sodalis] | several | - | - | -
Import Putrescine | Putrescine [philaenus] -> Putrescine [sodalis] | several | - | - | -
Import 6-phospho-D-glucono-1,5-lactone | 6-phospho-D-glucono-1,5-lactone [philaenus] -> 6-phospho-D-glucono-1,5-lactone [sodalis] | several | - | - | -
Import beta-Alanine | beta-Alanine [philaenus] -> beta-Alanine [sodalis] | several | - | - | -
Import Pantetheine 4'-phosphate | Pantetheine 4-phosphate [philaenus] -> Pantetheine 4'-phosphate [sodalis] | several | - | - | -
Import Inorganic triphosphate | Inorganic triphosphate [philaenus] -> Inorganic triphosphate [sodalis] | several | - | - | -
Export L-Arginine | L-Arginine [sodalis] -> L-Arginine [philaenus] | several | - | - | -
Export L-Histidine | L-Histidine [sodalis] -> L-Histidine [philaenus] | several | - | - | -
Import Histidine | L-Histidine [philaenus] -> L-Histidine [sulcia] | several | - | - | -
Export L-Histidine | L-Histidine [philaenus] -> L-Histidine [extracellular] | several | - | - | -
Export L-Lysine | L-Lysine [sodalis] -> L-Lysine [philaenus] | several | - | - | -
Export L-Methionine | L-Methionine [sodalis] -> L-Methionine [philaenus] | several | - | - | -
Import Methionine | L-Methionine [philaenus] -> L-Methionine [sulcia] | several | - | - | -
Export L-Methioniine | L-Methionine [philaenus] -> L-Methionine [extracellular] | several | - | - | -
Export L-Threonine | L-Threonine [sodalis] -> L-Threonine [philaenus] | several | - | - | -
Export L-Tryptophan | L-Tryptophan [sodalis] -> L-Tryptophan [philaenus] | several | - | - | -
Import L-Tryptophan | L-Tryptophan [philaenus] -> L-Tryptophan [sulcia] | several | - | - | -
Export L-Tryptophan | L-Tryptophan [philaenus] -> L-Tryptophan [extracellular] | several | - | - | -
Export S-Adenosyl-L-homocysteine | S-Adenosyl-L-homocysteine [sodalis] -> S-Adenosyl-L-homocysteine [philaenus] | several | - | - | -
Export Thiamine diphosphate | Thiamine diphosphate [sodalis] -> Thiamine diphosphate [philaenus] | several | - | - | -
Import Thiamine diphosphate | Thiamine diphosphate [philaenus] -> Thiamine diphosphate [sulcia] | several | - | - | -
Export Riboflavin | Riboflavin [sodalis] -> Riboflavin [philaenus] | several | - | - | -
Export (R)-Pantothenate | (R)-Pantothenate [sodalis] -> (R)-Pantothenate [philaenus] | several | - | - | -
Export Pyridoxal 5'-phosphate | Pyridoxal 5'-phosphate [sodalis] -> Pyridoxal 5-phosphate [philaenus] | several | - | - | -
Export Biotin | Biotin [sodalis] -> Biotin [philaenus] | several | - | - | -
Export  10-Formyltetrahydrofolate | 10-Formyltetrahydrofolate [sodalis] -> 10-Formyltetrahydrofolate [philaenus] | several | - | - | -
Export 2-Dehydropantoate | 2-Dehydropantoate [sodalis] -> 2-Dehydropantoate [philaenus] | several | - | - | -
Import 2-Dehydropantoate | 2-Dehydropantoate [philaenus] -> 2-Dehydropantoate [sulcia] | several | - | - | -
Export D-4'-Phosphopantothenate | D-4'-Phosphopantothenate [sodalis] -> D-4-Phosphopantothenate [philaenus] | several | - | - | -
Export S-Adenosyl-4-methylthio-2-oxobutanoate | S-Adenosyl-4-methylthio-2-oxobutanoate [sodalis] -> S-Adenosyl-4-methylthio-2-oxobutanoate [philaenus] | several | - | - | -
Export S-Adenosyl-4-methylthio-2-oxobutanoate | S-Adenosyl-4-methylthio-2-oxobutanoate [philaenus] -> S-Adenosyl-4-methylthio-2-oxobutanoate [extracellular] | several | - | - | -
Export Formate | Formate [sodalis] -> Formate [philaenus] | several | - | - | -
Export Formate | Formate [philaenus] -> Formate [extracellular] | several | - | - | -
Export Glycolaldehyde | Glycolaldehyde [sodalis] -> Glycolaldehyde [philaenus] | several | - | - | -
Export Glycolaldehyde | Glycolaldehyde [philaenus] -> Glycolaldehyde [extracellular] | several | - | - | -
Export Methanol | Methanol [sodalis] -> Methanol [philaenus] | several | - | - | -
Export Methanol | Methanol [philaenus] -> Methanol [extracellular] | several | - | - | -
Export Adenosine 3',5'-bisphosphate | Adenosine 3',5'-bisphosphate [sodalis] -> Adenosine 3,5-bisphosphate [philaenus] | several | - | - | -
Export 5'-deoxyribose | 5'-deoxyribose [sodalis] -> 5-deoxyribose [philaenus] | several | - | - | -
Export 5'-deoxyribose | 5-deoxyribose [philaenus] -> 5-deoxyribose [extracellular] | several | - | - | -
Export 5-Methylthio-D-ribose | 5-Methylthio-D-ribose [sodalis] -> 5-Methylthio-D-ribose [philaenus] | several | - | - | -
Export 5-Methylthio-D-ribose | 5-Methylthio-D-ribose [philaenus] -> 5-Methylthio-D-ribose [extracellular] | several | - | - | -
ATP synthase Complex V | Phosphate [philaenus] + ADP [philaenus] + 4 H+ [extracellular] <-> 3 H+ [philaenus] + H2O [philaenus] + ATP [philaenus] | several | - | - | -
CO2 transport via diffusion | CO2 [philaenus] <-> CO2 [extracellular] | several | - | - | -
phosphate transport via diffusion | Phosphate [extracellular] <-> Phosphate [philaenus] | several | - | - | -
h2o transport via diffusion | H2O [extracellular] <-> H2O [philaenus] | several | - | - | -
oxygen transport via diffusion | O2 [extracellular] <-> O2 [philaenus] | several | - | - | -
Import ammonia | Ammonium [extracellular] -> Ammonium [philaenus] | several | - | - | -
Import Sulfate | Sulfate [extracellular] -> Sulfate [philaenus] | several | - | - | -
Import sulfate | Sulfate [philaenus] -> Sulfate [sodalis] | several | - | - | -
Import L-Cystathionine | L-Cystathionine [extracellular] -> L-Cystathionine [philaenus] | several | - | - | -
Import Glucose | D-Glucose [extracellular] -> D-Glucose [philaenus] | several | - | - | -
D-glucose transport via PEP:Pyr PTS (periplasm) | Phosphoenolpyruvate [sodalis] + D-Glucose [philaenus] -> Pyruvate [sodalis] + D-Glucose 6-phosphate [sodalis] | several | - | - | -
Import D-Glucose | D-Glucose [philaenus] -> D-Glucose [sodalis] | several | - | - | -
Import Nicotinate D-ribonucleotide | Nicotinate D-ribonucleotide [extracellular] -> Nicotinate D-ribonucleotide [philaenus] | several | - | - | -
Import Nicotinate D-ribonucleotide | Nicotinate D-ribonucleotide [philaenus] -> Nicotinate D-ribonucleotide [sodalis] | several | - | - | -
Export L-Alanine | L-Alanine [philaenus] -> L-Alanine [extracellular] | several | - | - | -
Export L-Asparagine | L-Asparagine [philaenus] -> L-Asparagine [extracellular] | several | - | - | -
Export L-Aspartate | L-Aspartate [philaenus] -> L-Aspartate [extracellular] | several | - | - | -
Export L-Cysteine | L-Cysteine [philaenus] -> L-Cysteine [extracellular] | several | - | - | -
Export L-Glutamate | L-Glutamate [philaenus] -> L-Glutamate [extracellular] | several | - | - | -
Export L-Glutamine | L-Glutamine [philaenus] -> L-Glutamine [extracellular] | several | - | - | -
Export L-Glycine | Glycine [philaenus] -> Glycine [extracellular] | several | - | - | -
Export L-Proline | L-Proline [philaenus] -> L-Proline [extracellular] | several | - | - | -
Export L-Serine | L-Serine [philaenus] -> L-Serine [extracellular] | several | - | - | -
Export L-Tyrosine | L-Tyrosine [philaenus] -> L-Tyrosine [extracellular] | several | - | - | -
cytochrome c oxidase Complex IV | 8 H+ [philaenus] + O2 [philaenus] + 4 Ferrocytochrome c [philaenus] -> 2 H2O [philaenus] + 4 H+ [extracellular] + 4 Ferricytochrome c [philaenus] | several | - | - | -
ubiquinol-cytochrome c oxidoreductase Complex III | 2 H+ [philaenus] + Ubiquinol-9 [philaenus] + 2 Ferricytochrome c [philaenus] -> Ubiquinone-9 [philaenus] + 4 H+ [extracellular] + 2 Ferrocytochrome c [philaenus] | several | - | - | -